Curated chemical-gene interactions, Comparative Toxicogenomics Database
Organism: Homo sapiens

Interactions in context:
- [MPO protein co-treated with Hydrogen Peroxide co-treated with 5,5-dimethyl-1-pyrroline-1-oxide] results in increased metabolism of the compound (PMID 20199096)
- [[MPO protein co-treated with Hydrogen Peroxide co-treated with 5,5-dimethyl-1-pyrroline-1-oxide] results in increased metabolism of the compound] which results in increased expression of MPO protein modified form (PMID 20199096)

Compound: 2,4-xylidine (MeSH C009694)
